MST1R (macrophage stimulating 1 receptor)
Homo sapiens, PhosphoSitePlus kinase-substrate dataset

Notation: residue and position, then seven residues on each side, with modifiable residues in lower case

Substrates (3):
- ABL1 (ABL proto-oncogene 1, non-receptor tyrosine kinase): Y393 RLMtGDtytAHAGAk in PK_Tyr_Ser-Thr (in vivo); Y226 KRNKPtVyGVsPNyD (in vivo)
- GJB1 (gap junction protein beta 1): Y243 GHRLsPEyKQNEINk (in vitro)
- MET (MET proto-oncogene, receptor tyrosine kinase): Y1349 stFIGEHyVHVNAty (in vivo); Y1356 yVHVNAtyVNVKCVA (in vivo); Y1234 RDMyDkEyysVHNkt in PK_Tyr_Ser-Thr (in vivo); Y1235 DMyDkEyysVHNktG in PK_Tyr_Ser-Thr (in vivo)
